pyruvate fermentation to butanoate in Streptomyces coelicolor A3(2)
Subsystem of Sco-GEM, a genome-scale metabolic model of Streptomyces coelicolor A3(2). It holds 1 reaction and 3 genes.
The model file names no subsystems; reactions are grouped by the subsystem or pathway that their identifiers have in BiGG, VMH, KEGG or MetaCyc, so a group may be only a fragment of its pathway.

- ETF-Reduced + Crotonoyl-CoA → Butanoyl-CoA + ETF-Oxidized + H+ in the cytoplasm. butyryl-CoA dehydrogenase;butanoyl-CoA dehydrogenase (EC 1.3.8.1), encoded by G_SCO1701 or G_SCO1428 or G_SCO3051. KEGG R01178; MetaNetX MNXR115742, MNXR106853.

Genes: G_SCO1701, G_SCO1428, G_SCO3051